A drug

Properties:
* Formula: (C16H18N2O4S)2. C16H20N2. 4H2O
* Exact mass: 980.4024
* Mol weight: 981.19

Efficacy:
* Antibacterial, Cell wall biosynthesis inhibitor

Diseases:
* Syphilis
* Yaws
* Bejel
* Pinta

Targets:
* penicillin binding protein

Pathways of the targets:
* Peptidoglycan biosynthesis (ko00550)

Class:
* Antibacterial
* DG01710  beta-Lactam antibiotic
* DG01713  Penicillin skeleton group
* DG01480  Penicillin
* DG01778  beta-Lactamase sensitive penicillin

The drug described above: Penicillin G benzathine (USP)
KEGG drug D02157
Also called: Benzylpenicillin benzathine hydrate (JP18); Bicillin L-A (TN); Permapen (TN); Wycillin (TN); Stelues (TN)

Classification:
* Anatomical Therapeutic Chemical (ATC) classification > J ANTIINFECTIVES FOR SYSTEMIC USE > J01 ANTIBACTERIALS FOR SYSTEMIC USE > J01C BETA-LACTAM ANTIBACTERIALS, PENICILLINS > J01CE Beta-lactamase sensitive penicillins > J01CE01 Benzylpenicillin
* Anatomical Therapeutic Chemical (ATC) classification > J ANTIINFECTIVES FOR SYSTEMIC USE > J01 ANTIBACTERIALS FOR SYSTEMIC USE > J01C BETA-LACTAM ANTIBACTERIALS, PENICILLINS > J01CE Beta-lactamase sensitive penicillins > J01CE08 Benzathine benzylpenicillin
* Anatomical Therapeutic Chemical (ATC) classification > S SENSORY ORGANS > S01 OPHTHALMOLOGICALS > S01A ANTIINFECTIVES > S01AA Antibiotics > S01AA14 Benzylpenicillin
* USP drug classification > Antibacterials > Beta-lactam, Penicillins > Penicillin G
* Therapeutic category of drugs in Japan > 6  Agents against pathologic organisms and parasites > 61  Antibiotics > 611  Acting mainly on gram-positive bacteria > 6111  Penicillins
* Drug groups > Antibacterial > DG01710  beta-Lactam antibiotic > DG01713  Penicillin skeleton group > DG01480  Penicillin > DG00534  Benzylpenicillin
* Drug groups > Antibacterial > DG01778  beta-Lactamase sensitive penicillin > DG00534  Benzylpenicillin
* Drug classes > Antibacterial > DG01480  Penicillin
* Antimicrobials > Antibacterials > Cell wall biosynthesis inhibitor, beta-lactam > beta-Lactamase sensitive penicillin
* Drugs listed in the Japanese Pharmacopoeia > Chemicals

Comment:
* Therapeutic category: 6111
* ATC code: J01CE01 J01CE08 S01AA14
* Chemical structure group: DG00534
* Product (DG00534): D01053<JP/US> D02157<JP/US> D05408<US>
* Product (mixture): D12297<US>

Cross-references:
* CAS: 41372-02-5
* PubChem: 7849218
* LigandBox: D02157
